A KEGG ortholog group

Functional classification
- KEGG Orthology (KO) > Brite Hierarchies > Protein families: signaling and cellular processes > Exosome
- Exosome > Exosomal proteins > Exosomal proteins of other body fluids (saliva and urine)

The ortholog described above: syntaxin-binding protein 4
KEGG ortholog K15302
Symbol: STXBP4, SYNIP

Genes in model organisms
- Homo sapiens (human): STXBP4
- Mus musculus (house mouse): Stxbp4
- Rattus norvegicus (rat): Stxbp4
- Danio rerio (zebrafish): si:dkeyp-72e1.9, stxbp4

References
- Min J et al. Synip: a novel insulin-regulated syntaxin 4-binding protein mediating GLUT4 translocation in adipocytes. Mol Cell 3:751-60 (1999) doi:10.1016/S1097-2765(01)80007-1
